A KEGG ortholog group

The ortholog described above: glycerol monoalkyl glycerol tetraether (GMGT) synthase
KEGG ortholog K29198
Symbol: gms
EC: 1.-.-.-
